Phosphoheptose isomerase (gene GMHA, UniProt Q0BRW8, HMDBP14201); also called Sedoheptulose 7-phosphate isomerase

Organism: Granulibacter bethesdensis CGDNIH1
EC: 5.3.1.28
Specific function: Catalyzes the isomerization of sedoheptulose 7-phosphate in D-glycero-D-manno-heptose 7-phosphate.
Domains: SIS_2 (PF13580)

Associated metabolites
Sedoheptulose 7-phosphate

Pathways
D-glycero-D-manno-heptose 7-phosphate biosynthesis; Lipopolysaccharide biosynthesis (map00540)

Gene Ontology
Biological process: carbohydrate metabolic process; D-glycero-D-manno-heptose 7-phosphate biosynthetic process
Cellular component: cytoplasm
Molecular function: zinc ion binding; carbohydrate derivative binding; D-sedoheptulose 7-phosphate isomerase activity

References
PMID 17827295